Vitamin K 3 (part 1 of 2)
Homo sapiens, Comparative Toxicogenomics Database, MeSH D024483

Vitamin K 3 affects the expression of mRNA:
- A2M, ABCB7, ABCC3, ABCG2, ABHD14B, ABHD5, ABR, ACAT2, ACO2, ACOT13, ACSL1, ACSS1, ACTR3B, ADCY3, ADD3, ADGRA3, ADGRV1, ADK, AFG3L1P, AGO1, AGPAT3, AGR2, AHR, AKAP9, AKIP1, AKR1C1, ALB, ALDH18A1, ALDH2, ALDH6A1, ALYREF, AMOTL2, ANAPC1, ANG, ANK3, ANKRD11, ANKS1A, ANKS6, ANP32B, ANTKMT, ANXA13, APBB2, APLP2, APOC3, APOH, AQP11, ARHGEF7, ARID3A, ARID5A, ARRDC2, ATF3, ATIC, ATOX1, ATP5IF1, ATP5PO, ATP7B, ATRN, ATXN2L, AUH, AUTS2, B3GALT6, BAHD1, BAK1, BBC3, BBS2, BCAR3, BCAS1, BCL6, BDH2, BECN1, BET1L, BIRC5, BMS1, BRD8, BRMS1, BUB1, BUD13, PRMT2IP, C1GALT1C1, C1QBP, C2CD5, C3orf52, CA12, CABLES1, CACNA1G, CAMK2N1, CANX, CAT, CBFB, CCAR2, CCDC12, CCDC125, CCDC88B, CCDC90B, CCN2, CCNB2, CCND1, CCNE1, CCNG1, CCNI, CCNJL, CCNQ, CCT2, CCT5, CD9, CDC14B, CDC45, CDCA5, CDCA7, CDH16, CDKN1C, CDT1, CEBPA, CENPF, CEP95, CFAP20, CGNL1, FOXN3, CHKA, CHST7, CITED2, CKAP5, CKB, CKS1B, CLDN23, CLDN3, CLIP1, CLPB, CMBL, CMIP, CMTM3, CNTNAP2, COA4, COA5, COL5A2, CORO2A, CRIP1, CRYL1, CTBP2, CTNND1, CTPS1, CTR9, CTSV, CUL4A, CXXC5, CYB5R1, CYP2R1, DBI, DCP1B, DDC (PMID 20044591)
- DDX1, DDX23, DDX47, DEFB1, DEPDC7, DEPTOR, DESI2, DGAT1, DGAT2, DGCR6L, DGKD, DHX35, DHX9, DIPK1B, DKC1, DKK1, DLGAP5, DNAJB1, DNAJC14, DNMT3B, DOC1, DPH1, DPH3, DPM3, DRB1, DUSP2, DUSP3, DUSP6, DYNC1H1, DYNC1LI2, DYRK2, E2F1, E2F3, EBLN2, EBNA1BP2, ECPAS, EDC3, EDN1, EGR1, EHMT1, EIF3C, EIF3J, EIF4A1, EIF4B, EIF4ENIF1, EIF4G2, ELOF1, EMG1, EMP2, ENC1, ENOSF1, EPAS1, EPB41L4A-AS1, EPN2, EPN3, EPRS1, EPS8L2, ERBB3, ERBIN, ESRP1, ESRP2, ESYT2, ETS2, EXOSC10, EXOSC8, EZH2, EZR, F8A1, FABP1, FAF1, FAM107B, FAM111A, FAM156A, FAM174B, FAM20C, FAM217B, FAM222B, FAM241B, FAM89B, FANCA, FANCF, FARP1, FARSB, FAXDC2, FBLN1, FBXL15, FBXL16, FBXO11, FBXO21, FCSK, FDXR, FERMT1, FGFR2, FGG, FHL2, FIBP, FIP1L1, FKBP9, FLCN, FLRT3, FLVCR1, FN3KRP, FNDC3A, FOCAD, FOXA1, FOXA3, FOXC1, FOXD2, FOXJ3, FOXO1, FOXP1, NCS1, FRMD4A, FTL, FUOM, FUT1, FUT8, FZD4, FZD7, G0S2, GAA, GAL, GAL3ST1, GALM, GALNT11, GART, GATA6, GDF15, GDI1, GDI2, GEMIN6, GIGYF2, GLCCI1, GLDC, GLG1, GLS, GLT8D1, GLYATL1, GLYCTK, GNAZ, GNPAT, GOLGA3, GON4L, GOPC, GPANK1, GPR160, GPRC5A, GPRC5B, GPRC5C, GPT2 (PMID 20044591)
- GRID1, GRK5, GRN, GRWD1, GSDME, GSTA1, GSTA2, GSTA3, GSTA4, GSTA5, GSTO1, GTF2I, GTF3C2, GTPBP3, GTPBP4, GUCY2C, GUSB, H1-4, H1-5, H2AC18, H2AC20, H2AC25, H2AC7, H2AC8, H2AJ, H2BC12L, H2BC13, H2BC15, H2BC17, H2BC26, H2BC3, H2BC4, H2BC6, H2BC7, H2BC9, H3C2, H3C4, H3C8, H4C1, H4C13, H4C8, HADH, HARS2, HAVCR1, HBA2, HBP1, HCAR1, HCCS, HCFC1R1, HDAC2, HEATR1, HECA, HEPH, HERC2, HERPUD1, HES1, HGSNAT, HIBADH, HIF3A, HIPK2, HLA-C, HLA-E, HLCS, HMBOX1, HMGB3, HMGCS2, HNMT, HNRNPA3P1, HP, HSBP1, HSD17B11, HSD17B4, HSD3B1, HSPA1A, HSPB1, IARS1, ICA1, ID1, IER5, IFI30, IFT22, IGF1R, IGF2R, IL32, ILF2, INHBB, INSIG2, INTS10, IPO7, IRF2BP2, IRF5, IRX5, ISG20, ISG20L2, ITPR3, ITPRID2, JAG1, JAML, JARID2, KANK1, KAZALD1, KBTBD11, KCNJ14, KCNJ16, KCNN4, KCTD10, KDM2B, KDM3B, KHDRBS1, KIAA1549, WWC1, KIF13B, KIF1B, KIF23, KIF2C, KLF10, KLF11, KLF6, KNG1, KPNB1, KRI1, KRT10, KRT23, KYNU, LAMA5, LAMB2, LAMC1, LAMTOR2, LARGE1, LARP1B, LARP6, LAS1L, LATS2, LDHA, LDHD, LEO1, LEPROT, LGALS8, LGSN, LHX6, LMCD1, LMNB1, LONP1, LRFN3, LRIG1, LRRC8E, LRWD1, LSM14A, LTA4H, LTV1 (PMID 20044591)
- LYAR, MAB21L4, MAF, MAFF, MAFG, MAGED1, MAGEF1, MAP4, MAP4K4, MAT2A, MC1R, MCCC1, MCF2L, MCM3, MCM5, MCM6, MCMBP, MDC1, MED9, METAP1, MEX3D, MFF, MFGE8, MFSD1, MICAL2, MINDY1, MLXIP, MMD, MNT, MOGS, MORC4, MOSMO, MPC2, MPND, MRNIP, MRPL33, MRPS12, MRS2, MSH2, MSH6, MSMB, MSRB2, MT1B, MT1E, MT1G, MT1H, MT1X, MTA2, MTHFD1, MXD1, MYADM, MYC, MYL6, MYO10, MYO19, MYRF, N4BP3, NAB1, NABP1, NACC2, NAGLU, NCAPG, NCAPH, NCOR2, NCSTN, NDC1, NDE1, NDRG1, NDUFB1, NDUFS2, NEO1, NET1, NF2, NFE2L2, NFE2L3, NFKB1, NFKBIE, NFS1, NIF3L1, NMB, NOA1, NOL7, NOLC1, NOP16, NOP56, NOP58, NOS2, NOSTRIN, NPEPPS, NPRL3, NR2F2, NR4A1, NSMCE4A, NSUN2, NTF3, NUDCD2, NUDT22, NUP107, NUP160, OAT, OAZ1, OCEL1, ODC1, OGDHL, OGFOD3, OGT, ORMDL2, OSER1, OVOL1, PABPC1, PAICS, PAM, PAXIP1, PCBP1, PCCA, PCK1, PCLAF, PCNA, PCYOX1L, PDCD4, PDIA5, PDRG1, PDXDC1, PDXK, PDZK1, PEPD, PER2, PGAP6, PGK1, PHB1, PHF10, PHLDA1, PHLDA2, PIK3C2B, PIMREG, PITX2, PLA2G12B, PLAGL2, PLBD1, PLCE1, PLD3, PLEKHA1, PLEKHA6, PLEKHO2, PLK3, PLPP1, PMEPA1, PMPCB, PNN, PNP (PMID 20044591)
- PNPT1, PODXL, POLR1C, POLR3E, PON3, POP7, PPARGC1B, PPCS, PPDPF, PPIC, PPIF, PPIL1, PPP1R15A, PPP1R16A, PPP1R26, PPP1R9A, PPRC1, PREP, PRKAB2, PRSS22, PSAT1, PSMA6, PSMB3, PSMG1, PSPH, PTCD3, PTPN11, PTPRA, PTPRM, PTRH1, PUDP, PUF60, PUM3, PUS7, PXMP4, PXYLP1, R3HDM2, RAB11FIP1, RAB11FIP4, RAB3GAP1, RAB5C, RACK1, RAD23B, RAD51, RAI1, RAMP1, RANBP1, RASD1, RASL11A, RASSF1, RBBP6, RBM17, RBMS1, RBMX, RCN1, REEP1, REEP6, RELB, RETREG1, RETREG2, REX1BD, REXO2, RFC4, RGCC, RGL1, RGS16, RHBDD3, RHBG, RHOC, RIBC2, RITA1, RMI2, RNF114, RNF122, RNF128, RNF130, RNF43, RNF44, ROM1, RPA1, RPP25L, RPS6KA3, RPTOR, RRBP1, RRM1, RSAD1, RSRP1, RTL6, RUSF1, RXRA, RYR1, S100A6, SASH1, SC5D, SCAND1, SCAP, SCNM1, SCRN2, SEC61G, SEC63, SEH1L, SELENOP, SELENOS, SELENOW, SEMA4G, SEMA6A, SEPHS2, SERBP1, SERPINB1, SETD6, SH3BGRL3, SH3PXD2A, SH3YL1, SHANK2, SIDT2, SIK1, SINHCAF, SIRPA, SLBP, SLC10A3, SLC12A7, SLC12A9, SLC15A4, SLC16A3, SLC19A3, SLC1A1, SLC20A1, SLC20A2, SLC22A23, SLC25A3, SLC25A36, SLC25A5, SLC26A2, SLC27A2, SLC2A1, SLC2A4RG, SLC38A10, SLC39A13, SLC39A14, SLC61A1, SLX9, SMAD3, SMARCC2, SMC1A, SMIM29, SMO, SMOC2, SMOX, SMPDL3A, SMYD2 (PMID 20044591)
- SNAI1, SNHG32, SNRNP200, SNRNP70, SNRPD1, SNTA1, SNTB1, SNX14, SNX21, SNX9, SOAT2, SORL1, SP5, SPAG5, SPATA20, SPHK1, SPINK1, SPRY2, SPSB2, SRGAP2, SRI, SRPK1, SRRM2, SRSF11, SRSF8, ST14, ST3GAL6, STRAP, SUMF1, SUSD1, SUSD6, SYNE3, TACC1, TACC2, TAF15, TBC1D9B, TBX2, TCOF1, TECPR2, TENM3, TEPSIN, TESK1, TFE3, TFF1, TFF3, TFRC, TGFBR2, THAP4, THRA, TICAM1, TIMELESS, TIMM22, TIMM23, TIMM9, TIMP2, TIPARP, TJP2, TK1, TM2D3, TM7SF2, TMED10, TMEM125, TMEM177, TMEM18, TMEM237, TMEM245, TMEM37, TMEM42, TMEM45B, TMEM79, TMPRSS13, TMTC4, TNFRSF12A, TNXB, TOMM22, TOP1, TOP2A, TOP2B, TP53TG1, TPX2, TRADD, TRAF3IP2, TRIM14, TRIM2, TRIM26, TRMT61A, TRRAP, TSPAN3, TSPAN5, TSPAN6, TSPYL2, TST, TULP3, TULP4, TXNIP, TYK2, TYMS, UBB, UBC, UBR4, UCP2, UGT2B10, UHRF1, UPF3A, UPP1, USH1C, USP10, USP7, USP9X, VARS2, VASN, VDAC1, VEZF1, VGLL4, VKORC1L1, CHMP3, VPS28, VTN, VWA1, WBP1, WDR3, WDR59, WDR81, WIPI1, WWOX, XBP1, XPO1, XPO5, YEATS4, YKT6, YRDC, YWHAB, ZBED10P, ZC3H12A, ZCCHC14, ZFAND2A, ZFHX3, ZFP36L1, ZFP36L2, ZFP62, ZFTRAF1, ZFYVE21, ZMIZ1, ZNF133, ZNF165, ZNF253, ZNF395, ZNF462, ZNF524, ZNF593 (PMID 20044591)
- ZNF706, ZNF707, ZNF830, ZNRD2, ZNRF1, ZSWIM3, ZWINT (PMID 20044591)
- ADAM9, AKAP12, ALDH1A1, ANKRA2, APOA5, ARG2, BAMBI, C17orf100, C6orf62, C8orf76, CAPN2, CAVIN2, CCNA2, CDC42EP4, CHST15, CXCL8, CYB5D2, CYP24A1, DDIT4, DUSP1, DUSP9, EMILIN1, F2RL1, GADD45B, GDPD5, GNAI1, HAMP, HDAC11, HES6, HOXD1, HSD11B2, IL11, KAT2A, KCTD21, KDM3A, KIF15, KISS1R, LGR5, LMBR1, LOX, LRP1, MIXL1, MTARC1, MYLK, NDC80, NECAP1, NFKBIA, NKD1, NMD3, NR0B2, NR1H4, NR3C1, NUDT6, OSGIN1, PALLD, PAWR, PLEKHO1, PMAIP1, POLD4, PPP1R3C, PPP3CC, RANBP9, RCOR3, REEP4, RGS3, RICTOR, RPGR, RPL27A, SAPCD2, SEC24B, SGK2, SH2D5, SIAH1, SKA3, SLC17A2, SLC22A3, SLC44A4, SLC6A14, SMC4, SMIM19, SPDL1, SPRY4, SQOR, SUOX, TBL1XR1, TEAD4, TENT2, TGFB1I1, THAP1, TSC22D2, VSNL1, ZNF114, ZNF217, ZYX (PMID 23410634)

Vitamin K 3 results in increased expression of mRNA:
- AKR1C2, AREG, ATF3, BTG2, CCN1, CDKN1A, CYP1B1, DDIT3, DDX42, DKK1, EDN1, EGR1, FAS, FDXR, FGG, FTL, GCLM, GDF15, GLRX, GPX2, GRIN2C, HMGCR, HMOX1, HSPA1A, HSPA1B, HSPA6, IGFBP5, INHBB, JUN, LDLR, LIF, LRP6, MAFG, ME1, MIA2, MT1G, MT1H, MT1X, MT2A, NQO1, NR4A1, OSGIN1, PGGT1B, PLA2R1, PPM1D, PPP2CB, PSMD12, S100P, SERPINB5, SLAMF1, SLC7A11, TOM1, TXNRD1 (PMID 12414654)
- AKR1B10, ASF1A, BIK, FBXO30, GCNT3, GPAT3, GSR, NFE2L2, OGG1, PTGR1, RAP1GAP, RRAS2, SQSTM1, SRXN1 (PMID 23410634)
- CDKN2A, RB1 (PMID 16010434)
- PDPN, TNFRSF11B (PMID 19675304)
- FOS (PMID 19273458)
- GCLC (PMID 11972604)
- KLF6 (PMID 22486562)
- LEP (PMID 16996477)
- POR (PMID 27558805)

Vitamin K 3 results in decreased expression of mRNA:
- ADCY3, AURKB, CCNA2, CENPA, CHEK1, FEN1, FOXM1, H4C3, LBR, PLK1, POLE2, SST, TK1, TMPO, TUBA1A, UBE2C, UNG (PMID 12414654)
- BGLAP, COL1A1, TNFSF11 (PMID 19675304)
- ABCB11 (PMID 34767876)
- CDK4 (PMID 16010434)
- KEAP1 (PMID 23410634)

Vitamin K 3 results in decreased expression of protein:
- BCL9L, CCND1, CDH2, CTNNB1, EP300, MMP2, MMP9, SNAI1, TCF7L2, VIM, ZEB1 (PMID 31238027)
- BCL2, MDM2, NUMB (PMID 25005833)
- PCNA (PMID 21533478)

Vitamin K 3 results in increased expression of protein:
- ATF6, DDIT3, HSPA5 (PMID 19819344)
- BAX, CDKN1A, HES1 (PMID 25005833)
- CDH1, GSK3B, TJP1 (PMID 31238027)
- KLF6 (PMID 22486562)
- TP53 (PMID 21533478)

Vitamin K 3 results in increased phosphorylation of protein:
- ELAVL1, JAK3 (PMID 24106086)
- MAPK1, MAPK3 (PMID 16996477)
- KRT8 (PMID 15939799)
- RCAN1 (PMID 12927602)

Vitamin K 3 results in decreased activity of protein:
- AOX1 (PMID 20040581)
- DCXR (PMID 28595002)
- HMGCR (PMID 21257924)
- MAOB (PMID 21554916)
- MAPK10 (PMID 10531305)

Vitamin K 3 results in increased activity of protein:
- CYP1A1 (PMID 18493746)
- GCLC (PMID 11972604)
- HSF1 (PMID 34170685)
- MAPK8 (PMID 12215205)
- TRPA1 (PMID 21591660)

Vitamin K 3 analog results in increased expression of mRNA:
- FOS, GAP43 (PMID 19273458)

Vitamin K 3 results in increased cleavage of protein:
- CASP9 (PMID 25005833)

Vitamin K 3 binds to protein:
- ESR1 (PMID 15081572)

Vitamin K 3 results in increased expression of mRNA alternative form:
- KLF6 (PMID 22486562)

Vitamin K 3 results in decreased expression of:
- MYC (PMID 10231603)

Vitamin K 3 analog results in increased phosphorylation of protein:
- NTRK1 (PMID 19273458)

Vitamin K 3 results in decreased prenylation of protein:
- RHOA (PMID 21257924)

Vitamin K 3 affects the activity of protein:
- TP53 (PMID 35435491)

Interactions in context:
- AKR7A2 protein inhibits the reaction [Vitamin K 3 results in decreased abundance of Glutathione] (PMID 22001351)
- AKR7A2 protein inhibits the reaction [Vitamin K 3 results in increased abundance of Reactive Oxygen Species] (PMID 22001351)
- AKR7A2 protein results in decreased susceptibility to Vitamin K 3 (PMID 22001351)
- ALDH3B1 protein results in decreased susceptibility to Vitamin K 3 (PMID 20699116)
- Vitamin K 3 inhibits the reaction [AOX1 protein results in increased metabolism of zoniporide] (PMID 20040581)
- Metyrapone promotes the reaction [Vitamin K 3 results in increased expression of ATF6 protein] (PMID 19819344)
- S 3483 promotes the reaction [Vitamin K 3 results in increased expression of ATF6 protein] (PMID 19819344)
- EUK-134 inhibits the reaction [Vitamin K 3 results in increased expression of BAX protein] (PMID 25005833)
- Acetylcysteine inhibits the reaction [[sodium arsenite co-treated with Vitamin K 3] results in decreased expression of BCL2 protein] (PMID 19082730)
- EUK-134 inhibits the reaction [Vitamin K 3 results in decreased expression of BCL2 protein] (PMID 25005833)
- [sodium arsenite co-treated with Vitamin K 3] results in decreased expression of BCL2 protein (PMID 19082730)
- Acetylcysteine inhibits the reaction [[sodium arsenite co-treated with Vitamin K 3] results in increased activity of CASP3 protein] (PMID 19082730)
- [sodium arsenite co-treated with Vitamin K 3] results in increased activity of CASP3 protein (PMID 19082730)
- Vitamin K 3 analog inhibits the reaction [Doxorubicin results in increased activity of CASP3 protein] (PMID 29141199)
- Vitamin K 3 analog promotes the reaction [Doxorubicin results in increased activity of CASP3 protein] (PMID 29141199)
- [Metyrapone co-treated with Vitamin K 3] affects the localization of CASP4 protein (PMID 19819344)
- [S 3483 co-treated with Vitamin K 3] affects the localization of CASP4 protein (PMID 19819344)
- Acetylcysteine inhibits the reaction [[sodium arsenite co-treated with Vitamin K 3] results in increased activity of CASP9 protein] (PMID 19082730)
- EUK-134 inhibits the reaction [Vitamin K 3 results in increased cleavage of CASP9 protein] (PMID 25005833)
- [sodium arsenite co-treated with Vitamin K 3] results in increased activity of CASP9 protein (PMID 19082730)
- Vitamin K 3 analog promotes the reaction [Doxorubicin results in increased activity of CASP9 protein] (PMID 29141199)
- [CAT protein co-treated with SOD1 protein] results in decreased susceptibility to Vitamin K 3 (PMID 12633745)
- [CAT protein co-treated with SOD2 protein] results in decreased susceptibility to Vitamin K 3 (PMID 12633745)
- CAT protein inhibits the reaction [[CYP2E1 protein co-treated with Vitamin K 3] results in increased expression of KLF6 protein] (PMID 22486562)
- CAT protein inhibits the reaction [[DCXR protein results in increased metabolism of Vitamin K 3] which results in increased chemical synthesis of Hydrogen Peroxide] (PMID 28595002)
- CAT protein results in decreased susceptibility to Vitamin K 3 (PMID 14698046, 15331536)
- CAT results in decreased susceptibility to [Vitamin K 3 co-treated with Ascorbic Acid] (PMID 21689642)
- CBR1 protein results in increased metabolism of Vitamin K 3 (PMID 19061875)
- [S-Nitrosoglutathione binds to CBR1 protein] inhibits the reaction [CBR1 protein results in increased metabolism of Vitamin K 3] (PMID 23295225)
- Vitamin K 3 inhibits the reaction [CBR1 protein results in increased metabolism of 4-(N-methyl-N-nitrosamino)-1-(3-pyridyl)-1-butanone] (PMID 11306090)
- CBR3 protein affects the metabolism of Vitamin K 3 (PMID 20007405)
- EUK-134 affects the reaction [Vitamin K 3 results in increased expression of CDKN1A protein] (PMID 25005833)
- SB 203580 inhibits the reaction [[sodium arsenite co-treated with Vitamin K 3] results in increased expression of CDKN1A protein] (PMID 19082730)
- [sodium arsenite co-treated with Vitamin K 3] results in increased expression of CDKN1A protein (PMID 19082730)
- SB 203580 inhibits the reaction [[sodium arsenite co-treated with Vitamin K 3] results in increased expression of CDKN1B protein] (PMID 19082730)
- [sodium arsenite co-treated with Vitamin K 3] results in increased expression of CDKN1B protein (PMID 19082730)
- [sodium arsenite co-treated with Vitamin K 3] results in increased phosphorylation of CREB1 protein (PMID 19082730)
- Vitamin K 3 inhibits the reaction [Tetrachlorodibenzodioxin results in increased activity of CYP1A1 protein] (PMID 18493746)
- Vitamin K 3 inhibits the reaction [Tetrachlorodibenzodioxin results in increased activity of CYP1A2 protein] (PMID 18493746)
- Buthionine Sulfoximine promotes the reaction [[CYP2E1 protein co-treated with Vitamin K 3] results in increased expression of KLF6 protein] (PMID 22486562)
- [CYP2E1 protein co-treated with Vitamin K 3 co-treated with Arachidonic Acid] results in increased expression of KLF6 protein (PMID 22486562)
- [CYP2E1 protein co-treated with Vitamin K 3] results in increased expression of KLF6 protein (PMID 22486562)
- Dicumarol inhibits the reaction [[CYP2E1 protein co-treated with Vitamin K 3] results in increased expression of KLF6 protein] (PMID 22486562)
- S-ethyl glutathione inhibits the reaction [[CYP2E1 protein co-treated with Vitamin K 3] results in increased expression of KLF6 protein] (PMID 22486562)
- Vitamin E inhibits the reaction [[CYP2E1 protein co-treated with Vitamin K 3] results in increased expression of KLF6 protein] (PMID 22486562)
- Vitamin K 3 promotes the reaction [CYP2E1 protein results in increased expression of KLF6 mRNA] (PMID 22486562)
- Vitamin K 3 promotes the reaction [CYP2E1 protein results in increased expression of KLF6 mRNA alternative form] (PMID 22486562)
- DCXR protein results in increased metabolism of Vitamin K 3 (PMID 28595002)
- [DCXR protein results in increased metabolism of Vitamin K 3] which results in increased chemical synthesis of Hydrogen Peroxide (PMID 28595002)
- [DCXR protein results in increased metabolism of Vitamin K 3] which results in increased chemical synthesis of Superoxides (PMID 28595002)
- Diacetyl inhibits the reaction [[DCXR protein results in increased metabolism of Vitamin K 3] which results in increased chemical synthesis of Superoxides] (PMID 28595002)
- [Vitamin K 3 co-treated with NADP] binds to DCXR protein (PMID 25526675)
- Vitamin K 3 inhibits the reaction [[[DCXR protein co-treated with NAD] results in increased reduction of Diacetyl] which results in increased chemical synthesis of Acetoin] (PMID 28595002)
- Metyrapone promotes the reaction [Vitamin K 3 results in increased expression of DDIT3 protein] (PMID 19819344)
- S 3483 promotes the reaction [Vitamin K 3 results in increased expression of DDIT3 protein] (PMID 19819344)
- DHRS11 protein results in increased reduction of Vitamin K 3 (PMID 30926317)
- JAK3 protein promotes the reaction [Vitamin K 3 results in increased phosphorylation of ELAVL1 protein] (PMID 24106086)
- Janus Kinase Inhibitors inhibits the reaction [Vitamin K 3 results in increased phosphorylation of ELAVL1 protein] (PMID 24106086)
- Vitamin K 3 inhibits the reaction [sodium arsenite promotes the reaction [ELAVL1 protein binds to and results in decreased degradation of SIRT1 mRNA]] (PMID 24106086)
- Vitamin K 3 inhibits the reaction [sodium arsenite promotes the reaction [ELAVL1 protein binds to and results in decreased degradation of VHL mRNA]] (PMID 24106086)
- [Vitamin K 3 results in increased phosphorylation of JAK3 protein] which results in increased phosphorylation of and affects the localization of ELAVL1 protein (PMID 24106086)
- [[Vitamin K 3 results in increased phosphorylation of JAK3 protein] which results in increased phosphorylation of and affects the localization of ELAVL1 protein] inhibits the reaction [ELAVL1 protein binds to and results in decreased degradation of SIRT1 mRNA] (PMID 24106086)
- [[Vitamin K 3 results in increased phosphorylation of JAK3 protein] which results in increased phosphorylation of and affects the localization of ELAVL1 protein] inhibits the reaction [ELAVL1 protein binds to and results in decreased degradation of VHL mRNA] (PMID 24106086)
- [Vitamin K 3 results in increased abundance of Hydrogen Peroxide] which results in decreased expression of EPO protein (PMID 7980410)
- Vitamin K 3 inhibits the reaction [Estradiol binds to ESR1 protein] (PMID 15081572)
- FHIT protein results in increased susceptibility to Vitamin K 3 (PMID 19622739)
- Vitamin K 3 promotes the reaction [Iron binds to [FTL protein binds to FTMT protein]] (PMID 12644586)
- Dactinomycin inhibits the reaction [Vitamin K 3 results in increased expression of GCLC mRNA] (PMID 11972604)
- GPX1 protein results in decreased susceptibility to Vitamin K 3 (PMID 1939125)
- GSN mRNA affects the susceptibility to Vitamin K 3 (PMID 14652020, 15033777)
- [Ascorbic Acid results in increased reduction of Vitamin K 3] which results in increased phosphorylation of H2AX protein (PMID 19482829)
- EUK-134 inhibits the reaction [Vitamin K 3 results in increased expression of HES1 protein] (PMID 25005833)
- manganese protoporphyrin inhibits the reaction [Vitamin K 3 results in decreased activity of HMGCR protein] (PMID 21257924)
- tempol inhibits the reaction [Vitamin K 3 results in decreased activity of HMGCR protein] (PMID 21257924)
- [Vitamin K 3 co-treated with NADP] binds to HSD3B1 protein (PMID 25526675)
- Metyrapone promotes the reaction [Vitamin K 3 results in increased expression of HSPA5 protein] (PMID 19819344)
- S 3483 promotes the reaction [Vitamin K 3 results in increased expression of HSPA5 protein] (PMID 19819344)
- [IL6 protein co-treated with IL1A protein co-treated with TNF protein co-treated with lipopolysaccharide, Escherichia coli O111 B4] results in increased susceptibility to Vitamin K 3 (PMID 19362101)
- [KEAP1 gene mutant form results in increased activity of NFE2L2] which results in decreased susceptibility to Vitamin K 3 (PMID 19608619)
- [Arachidonic Acid co-treated with Vitamin K 3] results in increased expression of KLF6 protein (PMID 22486562)
- Acetylcysteine inhibits the reaction [Vitamin K 3 results in increased phosphorylation of KRT8 protein] (PMID 15939799)
- U 0126 inhibits the reaction [Vitamin K 3 results in increased phosphorylation of KRT8 protein] (PMID 15939799)
- 1,2-linoleoylphosphatidylcholine inhibits the reaction [Vitamin K 3 results in increased expression of LEP mRNA] (PMID 16996477)
- 2-(2-amino-3-methoxyphenyl)-4H-1-benzopyran-4-one inhibits the reaction [Vitamin K 3 results in increased expression of LEP mRNA] (PMID 16996477)
- S-Adenosylmethionine inhibits the reaction [Vitamin K 3 results in increased expression of LEP mRNA] (PMID 16996477)
- SB 203580 inhibits the reaction [Vitamin K 3 results in increased expression of LEP mRNA] (PMID 16996477)
- Vitamin K 3 inhibits the reaction [MAOB protein results in increased oxidation of 1-Methyl-4-phenyl-1,2,3,6-tetrahydropyridine] (PMID 21554916)
- [Metyrapone co-treated with Vitamin K 3] results in increased expression of MAP1LC3B protein (PMID 19819344)
- [S 3483 co-treated with Vitamin K 3] results in increased expression of MAP1LC3B protein (PMID 19819344)
- [1,2-linoleoylphosphatidylcholine co-treated with S-Adenosylmethionine] inhibits the reaction [Vitamin K 3 results in increased phosphorylation of MAPK1 protein] (PMID 16996477)
- [1,2-linoleoylphosphatidylcholine co-treated with S-Adenosylmethionine] inhibits the reaction [Vitamin K 3 results in increased phosphorylation of MAPK3 protein] (PMID 16996477)
- MAPK8 protein affects the susceptibility to Vitamin K 3 (PMID 12215205)
- EUK-134 inhibits the reaction [Vitamin K 3 results in decreased expression of MDM2 protein] (PMID 25005833)
- MSH2 protein inhibits the reaction [POLK protein results in decreased susceptibility to Vitamin K 3] (PMID 31294882)
- Vitamin K 3 inhibits the reaction [Nicotine results in increased activity of NFKB1 protein] (PMID 16598845)
- Amodiaquine inhibits the reaction [NQO2 protein results in increased reduction of Vitamin K 3] (PMID 29281794)
- chrysoeriol inhibits the reaction [[NQO2 protein results in increased oxidation of 1-benzyl-1,4-dihydronicotinamide] which results in increased reduction of Vitamin K 3] (PMID 20399199)
- chrysoeriol inhibits the reaction [[NQO2 protein results in increased oxidation of nicotinamide-beta-riboside] which results in increased reduction of Vitamin K 3] (PMID 20399199)
- Clozapine inhibits the reaction [NQO2 protein results in increased reduction of Vitamin K 3] (PMID 29281794)
- Mefenamic Acid inhibits the reaction [NQO2 protein results in increased reduction of Vitamin K 3] (PMID 29281794)
- Melatonin inhibits the reaction [[NQO2 protein results in increased oxidation of 1-benzyl-1,4-dihydronicotinamide] which results in increased reduction of Vitamin K 3] (PMID 20399199)
- Melatonin inhibits the reaction [[NQO2 protein results in increased oxidation of nicotinamide-beta-riboside] which results in increased reduction of Vitamin K 3] (PMID 20399199)
- N-(2-(2-methoxy-6H-dipyrido(2,3-a-3,2-e)pyrrolizin-11-yl)ethyl)-2-furamide inhibits the reaction [[NQO2 protein results in increased oxidation of 1-benzyl-1,4-dihydronicotinamide] which results in increased reduction of Vitamin K 3] (PMID 20399199)
- N-(2-(2-methoxy-6H-dipyrido(2,3-a-3,2-e)pyrrolizin-11-yl)ethyl)-2-furamide inhibits the reaction [[NQO2 protein results in increased oxidation of nicotinamide-beta-riboside] which results in increased reduction of Vitamin K 3] (PMID 20399199)
- [NQO2 protein results in increased oxidation of 1-benzyl-1,4-dihydronicotinamide] which results in increased reduction of Vitamin K 3 (PMID 20399199)
- [NQO2 protein results in increased oxidation of nicotinamide-beta-riboside] which results in increased reduction of Vitamin K 3 (PMID 20399199)
- NQO2 protein results in increased reduction of Vitamin K 3 (PMID 29281794)
- Resveratrol inhibits the reaction [[NQO2 protein results in increased oxidation of 1-benzyl-1,4-dihydronicotinamide] which results in increased reduction of Vitamin K 3] (PMID 20399199)
- Resveratrol inhibits the reaction [[NQO2 protein results in increased oxidation of nicotinamide-beta-riboside] which results in increased reduction of Vitamin K 3] (PMID 20399199)
